# Zelpultide alfa (USAN/INN)
KEGG drug D12333

Properties
Formula: C1634H2598N476O523S14
Exact mass: 37704.7420
Mol weight: 37727.93
Type: Peptide Modified peptide
Sequence: AEMKTYSHRT MPSACTLVMC SSVESGLPGR DGRDGREGPR GEKGDPGLPG AAGQAGMPGQ AGPVGPKGDN GSVGEPGPKG DTGPSGPPGP PGVPGPAGRE GPLGKQGNIG PQGKPGPKGE AGPKGEVGAP GMQGSAGARG LAGPKGERGV PGERGVPGNT GAAGSAGAMG PQGSPGARGP PGLKGDKGIP GDKGAKGESG LPDVASLRQQ VEALQGQVQH LQAAFSQYKK VELFPNGQSV GEKIFKTAGF VKPFTEAQLL CTQAGGQLAS PRSAAENAAL QQLVVAKNEA AFLSMTDSKT EGKFTYPTGE SLVYSNWAPG EPNDDGGSED CVEIFTNGKW NDRACGEKRL VVCEF (Disulfide bridge: 261-353, 331-345)

Efficacy
Replenisher (pulmonary surfactant protein D)

Targets
SFTPD

Pathways of the targets
Phagosome (hsa04145)

Classification
Target-based classification of drugs > Cell surface molecules and ligands > Cell adhesion molecules: other families > Collectins > SFTPD

Comment
Treatment of Bronchopulmonary dysplasia

Cross-references
CAS: 2245003-06-7
PubChem: 497620746
